11-hydroxysugiol (cpd35132) in ModelSEED biochemistry

formula C20H28O3, charge 0, mass 316.439; SMILES CC(C)c1cc2c(c(O)c1O)[C@@]1(C)CCCC(C)(C)[C@@H]1CC2=O; InChIKey GDLRDIDXYBIPFY-YWZLYKJASA-N

Synonyms: (4aS,10aS)-2,3,4,4a,10,10a-hexahydro-5,6-dihydroxy-1,1,4a-trimethyl-7-(1-methylethyl)phenanthren-9(1H)-one; 11,12-dihydroxyabieta-8,11,13-trien-7-one; 12-O-demethylcryptojapanol; 12-O-demethylcryptojaponol

MetaCyc CPD-20269; ChEBI 138962

Formed in:
- 2 O2 + 2 Reduced flavin + 11-hydroxyferruginol <=> 3 H2O + 2 H+ + 2 Flavin + 11-hydroxysugiol (rxn48551)
- 2 O2 + 11-hydroxyferruginol + 2 reduced [NADPH--hemoprotein reductase] <=> 3 H2O + 2 H+ + 11-hydroxysugiol + 2 oxidized [NADPH--hemoprotein reductase] (rxn53900)
Consumed in:
- O2 + Reduced flavin + 11-hydroxysugiol <=> H2O + H+ + Flavin + 11,20-dihydroxysugiol (rxn46299)
- O2 + 11-hydroxysugiol + reduced [NADPH--hemoprotein reductase] <=> H2O + H+ + 11,20-dihydroxysugiol + oxidized [NADPH--hemoprotein reductase] (rxn53901)